HSF1-YWHAE complex
Homo sapiens, CORUM

Functions: response to heat
Purification: affinity chromatography technology; pull down
Reference: PMID 15364926

Subunits (2):
- YWHAE (tyrosine 3-monooxygenase/tryptophan 5-monooxygenase activation protein epsilon): 14-3-3 protein epsilon
- HSF1 (heat shock transcription factor 1): Heat shock factor protein 1
